# BgrT3 regulon

Organism: Bifidobacterium adolescentis ATCC 15703
Source: RegPrecise 3
Regulator type: Transcription factor
Size: 1 genes in 1 operons
Method: comparative genomics reconstruction; positions are relative to the first gene's start codon

Regulated operons:
- bga. Sites: ATCTAATGTTTATTAGGT at -202 (score 5.1); ATCTAATACTTGTTAGAT at -124 (score 6). Genes: bga (BAD_1211): Beta-galactosidase (EC 3.2.1.23).

Biological process: Galactosides utilization
Regulator family: TetR
Regulator locus tag: BAD_1212
Regulog: BgrT3 - Bifidobacteriaceae
